robalzotan
Rattus norvegicus, Comparative Toxicogenomics Database, MeSH C108607

Interactions in context:
- robalzotan binds to and results in decreased activity of HTR1A protein (PMID 12589378)

Effects on cell and tissue processes:
- robalzotan affects the reaction [Cannabidiol affects cognition] (PMID 30538288)
